CDC42EP4 (CDC42 effector protein (Rho GTPase binding) 4)
Signalling relations curated in SPIKE. Organism: Homo sapiens.

Member of: BORG (family)
Upstream: CDC42 regulates (effect not stated) CDC42EP4 by physical interaction [Joberty 1999, PMID 10490598]
Interacts with: WDR6 (IP) [PMID 16189514]; CDC42 (Y2H) [PMID 20936779]